# (5Z,13E)-(15S)-6,9alpha-epoxy-11alpha,15-dihydroxyprosta-5,13-dienoate:NADP+ 15-oxidoreductase
KEGG reaction R03520

[Equation]
Prostaglandin I2 + NADP+ <=> (5Z,13E)-6,9alpha-Epoxy-11alpha-hydroxy-15-oxoprosta-5,13-dienoate + NADPH + H+

[Compounds]
NADPH (C00005, C21H30N7O17P3)
NADP+ (C00006, C21H29N7O17P3)
H+ (C00080, H)
Prostaglandin I2 (C01312, C20H32O5)
(5Z,13E)-6,9alpha-Epoxy-11alpha-hydroxy-15-oxoprosta-5,13-dienoate (C04835, C20H30O5)

[Substrate-product pairs]
NADPH / NADP+ (RC00001)
Prostaglandin I2 / (5Z,13E)-6,9alpha-Epoxy-11alpha-hydroxy-15-oxoprosta-5,13-dienoate (RC00241)

[Pathways]
Arachidonic acid metabolism (map00590)

[Enzymes]
15-hydroxyprostaglandin-I dehydrogenase (NADP+) (EC 1.1.1.231)

[Cross-references]
RHEA: 21423
